# prenyl-diphosphatase
EC 3.1.7.1
Class: Hydrolases > Acting on ester bonds > Diphosphoric-monoester hydrolases
Systematic name: prenyl-diphosphate diphosphohydrolase
Also called: prenyl-pyrophosphatase; prenol pyrophosphatase; prenylphosphatase

Reaction:
prenyl diphosphate + H2O = prenol + diphosphate

Reactions in KEGG:
Prenyl diphosphate + H2O <=> Prenol + Diphosphate (R03541)

Substrates:
prenyl diphosphate; H2O

Products:
prenol; diphosphate

Comment:
Farnesyl diphosphate is the best substrate tested to date.

History:
EC 3.1.7.1 created 1972

References:
Tsai SC and Gaylor JL. Testicular sterols. V. Preparation and partial purification of a microsomal prenol pyrophosphate pyrophosphohydrolase. J Biol Chem 241:4043-50 (1966) PMID:4288361
